Regulator: SUMO2 (small ubiquitin like modifier 2)
Species: Homo sapiens
Database: CollecTRI2
Regulator class: candidate transcription cofactor
Content: signed links from curated resources and from text mining of abstracts (ExTRI2); counts in brackets are statements of an increase or a decrease

Activated targets (17):
- CCL4 (C-C motif chemokine ligand 4): ExTRI2; PMID 25762490
- CDKN1A (cyclin dependent kinase inhibitor 1A): ExTRI2 (2 up, 1 down); PMID 25712528, 29700214, 17012228
- CMPK2 (cytidine/uridine monophosphate kinase 2): ExTRI2; PMID 19332021
- CXCL10 (C-X-C motif chemokine ligand 10): ExTRI2; PMID 25762490
- GADD45A (growth arrest and DNA damage inducible alpha): ExTRI2; PMID 29700214
- GZMB (granzyme B): ExTRI2; PMID 25762490
- HIF1A (hypoxia inducible factor 1 subunit alpha): ExTRI2; PMID 29700214
- HMOX1 (heme oxygenase 1): ExTRI2; PMID 33770425
- IFNG (interferon gamma): ExTRI2; PMID 25762490
- MDM2 (MDM2 proto-oncogene): ExTRI2; PMID 29700214
- MMP2 (matrix metallopeptidase 2): ExTRI2; PMID 29700214
- NME1 (NME/NM23 nucleoside diphosphate kinase 1): ExTRI2; PMID 19332021
- POMC (proopiomelanocortin): ExTRI2; PMID 24887641
- TADA2A (transcriptional adaptor 2A): ExTRI2; PMID 28639696
- TBK1 (TANK binding kinase 1): ExTRI2; PMID 37991737
- TP53 (tumor protein p53): ExTRI2; PMID 29700214, 34795231
- ZNF451 (zinc finger protein 451): ExTRI2; PMID 26524494

Repressed targets (16):
- APAF1 (apoptotic peptidase activating factor 1): ExTRI2; PMID 21957283
- BBC3 (BCL2 binding component 3): ExTRI2; PMID 21957283
- BCL2 (BCL2 apoptosis regulator): ExTRI2; PMID 30280191
- CASP3 (caspase 3): ExTRI2; PMID 30280191
- CCNB1 (cyclin B1): ExTRI2; PMID 29700214
- CRYGS (crystallin gamma S): ExTRI2; PMID 24706897
- IFNA1 (interferon alpha 1): ExTRI2; PMID 29891701
- MAT1A (methionine adenosyltransferase 1A): ExTRI2; PMID 38100286
- MITD1 (microtubule interacting and trafficking domain containing 1): ExTRI2; PMID 36732658
- NANOG (Nanog homeobox): ExTRI2; PMID 33677127, 34244292
- NR4A1 (nuclear receptor subfamily 4 group A member 1): ExTRI2; PMID 33189785
- RBFOX2 (RNA binding fox-1 homolog 2): ExTRI2; PMID 28639696
- RELA (RELA proto-oncogene, NF-kB subunit): ExTRI2; PMID 37088348
- SMAD3 (SMAD family member 3): ExTRI2; PMID 30280191
- TGFB1 (transforming growth factor beta 1): ExTRI2; PMID 30280191
- USP25 (ubiquitin specific peptidase 25): ExTRI2; PMID 28538147

Targets with no sign in the literature, given a positive sign by the database's default rules (36):
- UBE2I (ubiquitin conjugating enzyme E2 I): ExTRI2; PMID 37925421
- GRM7 (glutamate metabotropic receptor 7): ExTRI2; PMID 21255632
- CDX2 (caudal type homeobox 2): ExTRI2; PMID 33677127
- SENP3 (SUMO specific peptidase 3): ExTRI2; PMID 11029585
- STAT5A (signal transducer and activator of transcription 5A): ExTRI2; PMID 22284677
- REG4 (regenerating family member 4): ExTRI2; PMID 21616059
- UIMC1 (ubiquitin interaction motif containing 1): ExTRI2; PMID 17698038
- RORA (RAR related orphan receptor A): ExTRI2; PMID 19041634
- RPL11 (ribosomal protein L11): ExTRI2; PMID 30024791
- PML (PML nuclear body scaffold): ExTRI2; PMID 15608651
- NR4A2 (nuclear receptor subfamily 4 group A member 2): ExTRI2; PMID 23358114
- RBBP8 (RB binding protein 8, endonuclease): ExTRI2; PMID 33406258
- NDRG1 (N-myc downstream regulated 1): ExTRI2; PMID 25712528
- KIF18A (kinesin family member 18A): ExTRI2; PMID 25884224
- SART1 (spliceosome associated factor 1, recruiter of U4/U6.U5 tri-snRNP): ExTRI2; PMID 20346425, 17000644
- STK11 (serine/threonine kinase 11): ExTRI2; PMID 30594553
- MEF2C (myocyte enhancer factor 2C): ExTRI2; PMID 15743823
- HTT (huntingtin): ExTRI2; PMID 23871671
- IRF3 (interferon regulatory factor 3): ExTRI2; PMID 18635538
- TDG (thymine DNA glycosylase): ExTRI2; PMID 24753249
- TRIM5 (tripartite motif containing 5): ExTRI2; PMID 25880753
- XPO5 (exportin 5): ExTRI2; PMID 32763246
- POU5F1 (POU class 5 homeobox 1): ExTRI2; PMID 33677127
- GLA (galactosidase alpha): ExTRI2; PMID 25550698
- XRCC4 (X-ray repair cross complementing 4): ExTRI2; PMID 35420136
- ERG (ETS transcription factor ERG): ExTRI2; PMID 33842551
- TTK (TTK protein kinase): ExTRI2; PMID 26675261
- TRIM28 (tripartite motif containing 28): ExTRI2; PMID 36175410
- FADD (Fas associated via death domain): ExTRI2; PMID 27799292
- PER2 (period circadian regulator 2): ExTRI2; PMID 34257372
- MEF2D (myocyte enhancer factor 2D): ExTRI2; PMID 15743823
- NR1H4 (nuclear receptor subfamily 1 group H member 4): ExTRI2; PMID 28201649
- FOXM1 (forkhead box M1): ExTRI2; PMID 24582501
- EIF2AK2 (eukaryotic translation initiation factor 2 alpha kinase 2): ExTRI2; PMID 25074923
- CFTR (CF transmembrane conductance regulator): ExTRI2; PMID 23809253
- NFE2L2 (NFE2 like bZIP transcription factor 2): ExTRI2; PMID 23543742
